MNXR198085: desulfo-A47934 sulfotransferase

Reaction: adenosine 3',5'-bisphosphate + A47934 + 2 H(+) = 3'-phosphoadenylyl sulfate + desulfo-A47934
Mass and charge balanced.
Compounds:
- adenosine 3',5'-bisphosphate (MNXM1103458; chebi:58343), C10H11N5O10P2, charge -4, SMILES NC1=NC=NC2=C1N=CN2[C@@H]1O[C@H](COP(=O)([O-])[O-])[C@@H](OP(=O)([O-])[O-])[C@H]1O
- A47934 (MNXM1371662; seedM:cpd31944), C58H42Cl3N7O21S, charge -2, SMILES [NH3+][C@@H]1C(=O)N[C@@H]2CC3=CC=C(OC4=CC5=CC(=C4O)OC4=CC=C(C=C4Cl)[C@@H](O)[C@@H]4NC(=O)[C@H](NC(=O)[C@@H]5NC(=O)[C@@H](NC2=O)C2=CC(=CC(O)=C2)OC2=C(OS(=O)(=O)[O-])C=CC1=C2)C1=CC(Cl)=C([O-])C(=C1)C1=C(O)C=C(O)C=C1[C@H](C(=O)[O-])NC4=O)C(Cl)=C3
- H(+) (MNXM1; mnx:PROTON), H, charge 1, SMILES [H+]
- 3'-phosphoadenylyl sulfate (MNXM1104555; chebi:58339), C10H11N5O13P2S, charge -4, SMILES NC1=NC=NC2=C1N=CN2[C@@H]1O[C@H](COP(=O)([O-])OS(=O)(=O)[O-])[C@@H](OP(=O)([O-])[O-])[C@H]1O
- desulfo-A47934 (MNXM728818; metacycM:CPD-15751), C58H44Cl3N7O18, charge 0, SMILES [NH3+][C@@H]1C(=O)N[C@@H]2CC3=CC=C(OC4=CC5=CC(=C4O)OC4=CC=C(C=C4Cl)[C@@H](O)[C@@H]4NC(=O)[C@H](NC(=O)[C@@H]5NC(=O)[C@@H](NC2=O)C2=CC(O)=CC(=C2)OC2=C(O)C=CC1=C2)C1=CC(Cl)=C(O)C(=C1)C1=C(C=C(O)C=C1O)C(C(=O)[O-])NC4=O)C(Cl)=C3
EC numbers: 2.8.2.36 (desulfo-A47934 sulfotransferase)

The same reaction in each source database:
- ModelSEED rxn43143: 3-phosphoadenylylsulfate + desulfo-A47934 = Adenosine 3-5-bisphosphate + H+ + A47934
